Reaction: NAD+ + cis-2-Hexene-1-ol <-> NADH + H+ + cis-2-Hexenal (SABIO-RK)

Homo sapiens: alcohol dehydrogenase (EC 1.1.1.1), ADH5 (P11766). Source: Hydrophobic anion activation of human liver chi chi alcohol dehydrogenase (PMID 2043614).
  - NAD+ + cis-2-Hexene-1-ol => NADH + H+ + cis-2-Hexenal; tissue liver; cofactor Zn2+; rate law Michaelis-Menten; pH 10, 25 °C; concentration(NAD+) 0.0025 M, kcat 3.8 s^-1, kcat/Km(cis-2-Hexene-1-ol) 1300 M^-1 s^-1, Km(cis-2-Hexene-1-ol) 0.0029 M